Type: complex
Organism: Homo sapiens

Targets:
1. [this complex] up-regulates NcRNA_processing (phenotype) (indirect). PMID 26220997
2. [this complex] represses the expression of FOSL1 by transcriptional regulation (indirect). PMID 25675981
3. [this complex] represses the expression of GADD45B by transcriptional regulation (indirect). PMID 25675981
4. [this complex] represses the expression of H4C1 by transcriptional regulation (indirect). PMID 25675981
5. [this complex] represses the expression of JUNB by transcriptional regulation (indirect). PMID 25675981
6. [this complex] represses the expression of SDC4 by transcriptional regulation (indirect). PMID 25675981

Regulator: Integrator complex
Identifier: SIGNOR-C265
Members: INTS11, INTS3, INTS5, INTS8, INTS1, INTS12, INTS4, INTS14, INTS2, INTS9, INTS7, INTS13, INTS10, INTS6